Pathway figure: Cross talk between lipid metabolism and glucose metabolism in beta cells
Paper: Connecting pancreatic islet lipid metabolism with insulin secretion and the development of type 2 diabetes. Yumi Imai, et al. Ann N Y Acad Sci. ;1461(1):53-72. PMC7315845, F1

Caption: Cross talk between lipid metabolism and glucose metabolism in beta cells. (A) Fasting increases fatty acids (FA) in the circulation due to lipolysis in adipose tissues. FA are transported into mitochondria by carnitine palmitoyl transferase 1 (CPT1) for beta-oxidation and used as the primary source of energy during fasting in beta cells. In addition, a part of FA is esterified to triglycerides (TG) at the endoplasmic reticulum (ER) to form lipid droplets (LD). PLIN5 is a lipid droplet protein whose expression is upregulated during fasting in beta cells and considered to coat LD during fasting along with PLIN2. Although not shown in beta cells, LD are also known to aid the transfer of FA to mitochondria for beta-oxidation during starvation. (B) Glucose plays a central role in triggering insulin secretion by increasing ATP/ADP through upregulation of glycolysis and the TCA cycle. In addition, glucose increases citrate and activates acetyl-CoA carboxylase (ACC), resulting in the increase of malonyl-CoA, which in turn suppresses CPT1 and reduces transport of fatty acid coenzyme A (FA-CoA) into mitochondria and beta-oxidation. While this pathway is not necessarily unique to beta cells, the resultant increase in long-chain FA is considered to support insulin secretion. Glucose also provides glycerol-3 phosphate (glycerol-3-p) that is used for TG synthesis. In addition to TG synthesis, glucose is proposed to increase lipolysis in beta cells. Although there may potentially be multiple pathways involved, phosphorylation of PLIN5 is one proposed mechanism that mediates the increase in lipolysis postprandially in beta cells. The increase in TG synthesis and lipolysis is proposed to support insulin secretion through GL/FFA cycling. Metabolites generated by lipolysis, such as FA and 1-monoacylglycerol (1-MAG), are proposed to augment insulin secretion.
